THY1: pathway-derived functional interactions
Reactome functional interaction network. Organism: Homo sapiens.

THY1 is acted on by [catalysis] GPLD1.
THY1 is functionally linked, without direction, to [same complex, shared input] ITGAM, ITGAV, ITGB2, ITGB3, SDC4.